CDK17 (cyclin-dependent kinase 17)
Signalling relations curated in SPIKE. Organism: Homo sapiens.

Member of: CDKs (family)
Interacts with: TDRD7 (IP) [PMID 16713569]; YWHAG (Y2H) [PMID 15324660, 17145710]; YWHAZ [PMID 15161933]